All tissues
Organism: Homo sapiens
Source: UniProt tissue, tissue

Members (21):
- ADA, ADAM33, ADD1, ATP2B2, CACNB2, HSPA13, IFNAR1, LHFPL2, MPI, MSN, PCDH18, PGP, PIR, PSKH1, S1PR3, SCGB1D4, SCNN1A, STIM2, TADA2A, TSFM, WRAP53